Caption: Current targets and therapies in PAH. The 4 major pathways, endothelin-1, prostacyclin, NO-sGC-cGMP, and calcium channel signaling involved in the regulation of pulmonary vasomotor tone, are shown. These pathways represent the targets of all currently approved and emerging PAH therapies. A, Endothelin-1 (ET-1) stimulates vasocontraction and proliferation through activation of both ETA and ETB receptors on smooth muscle cells. Either selective (ambrisentan) or nonselective (bosentan and macitentan) ET-I receptor antagonists can block the ET-I pathway. B, Prostacyclin activates vasodilation and inhibits proliferation of smooth muscle cells through cAMP-dependent pathway. Prostacyclin and its derivatives (epoprostenol, treprostinil, iloprost, and beraprost) and l-prostanoid (IP) receptor (selexipag) provide therapeutic benefit in PAH. C, Nitric oxide (NO) activates vasodilation and antiproliferation of smooth muscle cells through cGMP-dependent pathway. Inhalation of NO and administration of soluble guanylyl cyclase (sGC) stimulator (riociguat) or phosphodiesterase 5 (PDE5) inhibitors (sildenafil and tadalafil) have been shown effective in the treatment of PAH. D, Subsequent activation of calcium (Ca2+) channels and an increase in cytosolic Ca2+ free concentration in smooth muscle cells lead to vasoconstriction and proliferation. Calcium channel blockers (nifedipine and diltiazem) have provided therapeutic benefit in patients with PAH who demonstrate a positive response to the vasoreactivity test. AC indicates adenylyl cyclase; BH4, tetrahydrobiopterin; cGMP, guanosine monophosphate; COX, cyclooxygenase; ECEs, endothelin-converting enzymes; eNOS, endothelial NO synthase; FDA, Food and Drug Administration; PAH, pulmonary arterial hypertension.
Paper: The Search for Disease-Modifying Therapies in Pulmonary Hypertension. Chen-Shan Chen Woodcock, et al. J Cardiovasc Pharmacol Ther. 2019 Jul;24(4):334-354. PMC6714051, Figure 2
Pathway figure: Current targets and therapies in PAH
